caspases, initiator (initiator caspases)
Signalling relations curated in SPIKE. Organism: Homo sapiens.
caspase family of cysteine proteases that initiate a proteolytic cascade in response to a death stimulus, leading to cleavage and activation of downstream caspases.  Also called signaling caspases

- Family with members: CASP8, CASP9, CASP2, CASP10
- Downstream: caspases, initiator activates (+) Caspases, effector by proteolytic processing, acting on CASP3 [Cohen 1997, PMID 9337844] [Nu?ez 1998, PMID 9916986] [Thornberry 1998, PMID 9721091]